Reaction: Pail345p hs 18 1 20 4 + ADP = Pail34p hs 18 1 20 4 + ATP
Not balanced or not checked.

The same reaction in each source database:
- BiGG: ADP C10H12N5O10P2 + H+ + Pail345p hs 18 1 20 4[c] = ATP C10H12N5O13P3 + Pail34p hs 18 1 20 4[c]

Names: PI34P5K 18 1 20 4

Source identifiers: BiGG PI34P5K_18_1_20_4
MetaNetX MNXR102696
